Reaction: 1-Radyl-2-acyl-sn-glycero-3-phosphocholine (MNXM1105955) + H2O (WATER) = 1-Alkyl-sn-glycero-3-phosphocholine (MNXM727579) + Carboxylic acid (MNXM739620)
Not balanced or not checked.
Compounds:
- 1-Radyl-2-acyl-sn-glycero-3-phosphocholine (MNXM1105955; seedM:cpd12678), C9H18NO7P*2, charge 0, SMILES [*]OC[C@H](COP(=O)([O-])OCC[N+](C)(C)C)OC([*])=O
- H2O (WATER; mnx:WATER), H2O, charge 0, SMILES [H]O[H]
- 1-Alkyl-sn-glycero-3-phosphocholine (MNXM727579; seedM:cpd02649), C8H19NO6P*, charge 0, SMILES [*]OC[C@@H](O)COP(=O)([O-])OCC[N+](C)(C)C
- Carboxylic acid (MNXM739620; seedM:cpd00049), CHO2*, charge 0, SMILES [*]C(=O)O[H]

The same reaction in each source database:
- ModelSEED: H2O + 1-Radyl-2-acyl-sn-glycero-3-phosphocholine = Carboxylic acid + H+ + 1-Alkyl-sn-glycero-3-phosphocholine

Names: Plasmanylcholine 2-acylhydrolase; R07387; plasmanylcholine 2-acylhydrolase; phospholipase A2
EC numbers: 3.1.1.4 (phospholipase A2)
Source identifiers: ModelSEED rxn07264
MetaNetX MNXR151910
